Curated chemical-gene interactions, Comparative Toxicogenomics Database
Organism: Rattus norvegicus

Effects on cell and tissue processes:
- [methylmercuric chloride affects carbohydrate metabolic process] which results in decreased abundance of the compound, in Feces (PMID 31918252)

Compound: Acetylgalactosamine (MeSH D000116)
